Text mining of the figure suggests these Homo sapiens genes: TH, STAT3, CDH1, SMO

Caption: The carcinogenic mechanisms of six major microorganisms. E. faecalis causes colitis after infection and expresses TGF‐β in intestinal epithelial cells, thereby activating SMAD4 signaling pathway. E. faecalis also produces extracellular superoxide and hydrogen peroxide,inducing DNA damage. Meanwhile, it also appears to be involved in the bystander effect of COX‐2, the endogenous CIN and cell transformation caused by the release of TNF‐α from macrophages, results in cancer. Some strains of E. coli B2 produce CDT and CNF, which can directly lead to a DNA damage response and genomic instability. At the same time, the mismatch repair pathway is inhibited, leading to tumorigenesis. E. coli can also induce late bridges and chromosomal aberrations by genomic toxin‐containing pks islands and catalyze the synthesis of colibactin by clbP. Eventually it leads to CIN, MSI and CIMP, which leads to cancer. ETBF synthesizes BFT. BFT binds to CECs and stimulates the cleavage of E‐cadherin, thereby amplifying the Wnt and NF‐κB pathway and releasing pro‐inflammatory mediators to destroy DNA. At the same time, ETBF activates the signal transducer and activator of STAT3 signaling pathway, induces the production of Th17, releases interleukin IL‐17, and promotes colon tumor formation. BFT rapidly causes the expression of SMO and promotes SMO‐dependent ROS production and damages DNA in intestinal epithelial cell lines. These reactions cause tumor formation. By complexing with E‐cadherin on epithelial cells, F. nucleatum stimulates FadA, which activates wnt/β‐catenin/TLR4/p‐PAK1 signaling and upregulates oncogene expression. By releasing RNA into host cells and activating NF‐κB, F. nucleatum stimulates inflammation. F. nucleatum also inhibits natural killer (NK) cell activity in the tumor microenvironment, leading to colorectal tumorigenesis. Helicobacter pylori causes the metastasis of colorectal cancer caused by chronic gastritis. In addition, H. pylori infection may cause colorectal epithelial damage through inflammatory reactions such as IL‐8 mediated inflammatory responses. H. pylori virulent strains induce enhanced inflammatory responses, and expression of the cytotoxin‐associated gene A (CagA) gene may also lead to colorectal cancer. The S. bovis antigen induces the expression of COX‐2. With the help of prostaglandins, COX‐2 promotes cell proliferation and angiogenesis, and inhibits apoptosis, thus stimulating the cancer pathway.
Paper: The role of microbiota in the development of colorectal cancer. Zhujiang Dai, et al. Int J Cancer. 2019 Oct 15;145(8):2032-2041. PMC6899977, F3
Pathway figure: The carcinogenic mechanisms of six major microorganisms
